LPIN3
Organism: Homo sapiens
Identifier: Q9BQK8
Protein name: Phosphatidate phosphatase LPIN3

Regulation collected from pathway and interaction resources:
1. CTCF (Transcriptional repressor CTCF) induces transcription of LPIN3 [DoRothEA-A, ENCODE-proximal, HOCOMOCO, JASPAR, ORegAnno, PAZAR, DoRothEA confidence A; PMID 22951020]

Intercellular roles and location: intracellular, receptor